EC 1.1.1.359: aldose 1-dehydrogenase [NAD(P)+] (BRENDA)
Synonyms: gdh-1, glucose dehydrogenase, SsGDH, SSO3003
BRENDA pathways: Entner Doudoroff pathway; d-xylose degradation; non-pathway related
KEGG pathways: Biosynthesis of secondary metabolites; Galactose metabolism; Microbial metabolism in diverse environments; Pentose and glucuronate interconversions; Pentose phosphate pathway
MetaCyc pathways: D-galactose degradation II; D-xylose degradation IV; D-xylose degradation V; Entner-Doudoroff pathway II (non-phosphorylative); Entner-Doudoroff pathway III (semi-phosphorylative)

Smith, L.D.; Budgen, N.; Bungard, S.J.; Danson, M.J.; Hough, D.W. Purification and characterization of glucose dehydrogenase from the thermoacidophilic archaebacterium Thermoplasma acidophilum (1989), Biochem. J., 261, 973-977.
Organisms: Thermoplasma acidophilum
Protein: gdh (P13203)
Substrates and products: beta-D-glucose + NAD+ + H2O => D-gluconate + NADH + 2 H+; beta-D-glucose + NADP+ + H2O => D-gluconate + NADPH + 2 H+; D-galactose + NAD+ + H2O -> D-galactonate + NADH + 2 H+; D-galactose + NADP+ + H2O -> D-galactonate + NADPH + 2 H+ (the activity is 70% of the activity with beta-D-glucose + NADP+); no activity with mannose or glucose 6-phosphate
Cofactors: NAD+ (the enzyme is catalytically active with both NADP+ and NAD+. NADP+ and NAD+ bind at the same site on the enzyme); NADP+ (the enzyme is catalytically active with both NADP+ and NAD+. NADP+ and NAD+ bind at the same site on the enzyme)
Inhibitors (-): acetone (40% (v/v), 40% activity); ethanol (40% (v/v), 30% activity); methanol (40% (v/v), 50% activity); Urea (40% (v/v), 85% activity)
KM: for NAD+ (Km is superior to 30 mM. The Km value for NAD+ can not be defined precisely as it is impossible to reach saturation of the enzyme); 0.113 mM for NADP+ (pH 7.0, 55°C); 10 mM for beta-D-glucose (pH 7.0, 55°C)
Specific activity: 320 µmol/min/mg (pH 7.0, 55°C)
Subunits: tetramer (4 * 38000)
Molecular weight: 38000 Da (4 * 38000); 155000 Da (gel filtration)
pH optimum: 7 (assay at)
Temperature optimum: 55 °C (assay at)
Thermal stability: 55 °C (catalytic activity is retained after 9 h); 75 °C (half-life: 3 h)
Organic solvents: Acetone (50% (v/v), no appreciable loss of activity); Ethanol (50% (v/v), no appreciable loss of activity); Methanol (50% (v/v), no appreciable loss of activity); urea (4 M, no appreciable loss of activity)

Giardina, P.; DeBasia, M.G.; DeRosa, M.; Gambacort, A.; Buonocore, V. Glucose dehydrogenase from the thermoacidophilic archaebacterium Sulfolobus solfataricus (1986), Biochem. J., 239, 517-522.
Organisms: Saccharolobus solfataricus
Protein: gdh (O93715)
Substrates and products: 2-deoxy-D-glucose + NADP+ + H2O -> ?; 6-deoxy-D-glucose + NAD+ + H2O -> ?; beta-D-glucose + NAD+ + H2O => D-gluconate + NADH + 2 H+ (when NAD+ serves as electron acceptor, D-glucose is oxidized at the highest rate among the substrates tested. No reverse reaction is evident, under various reaction conditions, when gluconic acid is used as substrate); beta-D-glucose + NADP+ + H2O -> D-gluconate + NADPH + 2 H+ (it is likely that the first product of this reaction is delta-gluconolactone, which is readily converted into the acid. The lactone hydrolysis is facilitated by the high temperature and the slight alkaline pH value of the standard reaction conditions, thus explaining why no reverse reaction is observed under these conditions when delta-gluconolactone is used as substrate. A very slow NADH-dependent reduction of delta-gluconolactone by glucose dehydrogenase is observed at pH 7.0 and 37°C); D-altrose + NADP+ + H2O -> ?; D-galactose + NADP+ + H2O -> D-galactonate + NADPH + 2 H+; D-xylose + NAD+ + H2O -> ?; D-xylose + NADP+ + H2O -> ?
Cofactors: NAD+ (when NAD+ serves as electron acceptor, D-glucose is oxidized at the highest rate among the substrates tested); NADP+ (by using NADP+ as coenzyme D-xylose and 2-deoxy-D-glucose are oxidized at the highest rate)
Metals and ions: Ca2+ (20 mM, maximal activation of enzyme inactivated by dialysis against Mg2+-free 20 mM-triethanolamine/HCl buffer, pH 7.0); Mg2+ (20 mM, maximal activation of enzyme inactivated by dialysis against Mg2+-free 20 mM-triethanolamine/HCl buffer, pH 7.0); Mn2+ (20 mM, maximal activation of enzyme inactivated by dialysis against Mg2+-free 20 mM-triethanolamine/HCl buffer, pH 7.0); Ni2+, Cd2+ and univalent cations are ineffective in promoting enzyme reactivation
Inhibitors (-): 2-mercaptoethanol (1 mM, pH 9, 22°C, rapid inactivation); 5,5'-dithiobis-(2-nitrobenzoic acid) (1 mM, 50% inactivation); EDTA (50 mM, 95% inhibition); galactose (0.04 mM), mannose (0.04 mM) and ribose (0.04 mM) do not inhibit glucose oxidation by NAD+; NADPH (inhibits the NAD+-dependentcarbohydrate oxidations in a competitive manner with respect to NAD+); NEM (3 mM, 2 h, 50% inactivation)
Ki: 0.075 mM for NADPH (pH 9.0, 70°C, substrate: glucose)
KM: 0.03 mM for NADP+ (pH 9.0, 70°C, cosubstrate: beta-D-glucose); 0.03 mM for NADP+ (pH 9.0, 70°C, cosubstrate: D-galactose); 0.03 mM for NADP+ (pH 9.0, 70°C, cosubstrate: D-xylose); 0.44 mM for beta-D-glucose (pH 9.0, 70°C, cosubstrate: NADP+); 1.2 mM for NAD+ (pH 9.0, 70°C, cosubstrate: beta-D-glucose); 1.2 mM for NAD+ (pH 9.0, 70°C, cosubstrate: D-xylose); 2.2 mM for D-xylose (pH 9.0, 70°C, cosubstrate: NADP+); 8 mM for beta-D-glucose (pH 9.0, 70°C, cosubstrate: NAD+); 22 mM for D-galactose (pH 9.0, 70°C, cosubstrate: NADP+); 68 mM for D-xylose (pH 9.0, 70°C, cosubstrate: NAD+)
Specific activity: 437 µmol/min/mg (pH 9.0, 70°C)
Molecular weight: 30000 Da (gel filtration in presence of 5% SDS); 60000 Da (gel filtration in presence of 6 M guanidinium chloride); 124000 Da (gel filtration); 130000 Da (equilibrium-sedimentation)
pH optimum: 8; 9 (assay at, measured at room temperature)
Temperature optimum: 70 °C (assay at); 77 °C
pH stability: 5-9 (the enzyme stability does not vary significantly in the pH range 5-9)
Thermal stability: 37 °C (protein concentration 0.2 mg/ml, 50% of the activity is lost after 40 days)
Stability: dehydrogenase preparations became inactivated irreversibly when stored in the absence of ethylene glycol and Mg2+, at very low protein concentration, or during freezing and thawing
Storage: 37°C, protein concentration 0.2 mg/ml, 50% of the activity is lost after 40 days; 4°C, 20 mM MgCl2 and 20% (v/v) ethylene glycol, stable for several months
Organic solvents: Ethylene glycol (preparations became inactivated irreversibly when stored in the absence of ethylene glycol)

Lamble, H.J.; Heyer, N.I.; Bull, S.D.; Hough, D.W.; Danson, M.J. Metabolic pathway promiscuity in the archaeon Sulfolobus solfataricus revealed by studies on glucose dehydrogenase and 2-keto-3-deoxygluconate aldolase (2003), J. Biol. Chem., 278, 34066-34072.
Organisms: Saccharolobus solfataricus
Protein: gdh (O93715)
Substrates and products: 6-deoxy-D-glucose + NAD+ + H2O -> ?; 6-deoxy-D-glucose + NADP+ + H2O -> ?; beta-D-glucose + NAD+ + H2O => D-gluconate + NADH + 2 H+ (kcat/Km for beta-D-glucose in the reaction with NAD+ is 1.4fold higher than the kcat/Km value for beta-D-glucose in the reaction with NADP+); beta-D-glucose + NADP+ + H2O => D-gluconate + NADPH + 2 H+ (kcat/Km for beta-D-glucose in the reaction with NADP+ is 1.4fold lower than the kcat/Km value for beta-D-glucose in the reaction with NAD+); D-fucose + NAD+ + H2O -> ?; D-fucose + NADP+ + H2O -> ?; D-galactose + NAD+ + H2O -> D-galactonate + NADH + 2 H+; D-galactose + NADP+ + H2O -> D-galactonate + NADPH + 2 H+; D-xylose + NAD+ + H2O -> ?; D-xylose + NADP+ + H2O -> ?; L-arabinose + NAD+ + H2O -> ?; L-arabinose + NADP+ + H2O -> ?
Cofactors: NAD+ (kcat/Km for beta-D-glucose in the reaction with NAD+ is 1.4fold higher than the kcat/Km value for beta-D-glucose in the reaction with NADP+); NADP+ (kcat/Km for beta-D-glucose in the reaction with NADP+ is 1.4fold lower than the kcat/Km value for beta-D-glucose in the reaction with NAD+)
Metals and ions: no significant increase in the presence of ZnCl2, CaCl2, or MgCl2, at final concentrations of 0.1 mM; Zinc (the enzyme possess the catalytic zinc binding residues Cys-39 and His-66)
Inhibitors (-): EDTA (10 mM, 60% loss of activity)
KM: 0.44 mM for D-galactose (pH 7.5, 70°C, cofactor: NADP+); 0.57 mM for D-galactose (pH 7.5, 70°C, cofactor: NAD+); 1.3 mM for beta-D-glucose (pH 7.5, 70°C, cofactor: NADP+); 1.5 mM for beta-D-glucose (pH 7.5, 70°C, cofactor: NAD+)
kcat: 37.4 s-1 for D-galactose (pH 7.5, 70°C, cofactor: NADP+); 47.7 s-1 for beta-D-glucose (pH 7.5, 70°C, cofactor: NADP+); 61.3 s-1 for D-galactose (pH 7.5, 70°C, cofactor: NAD+); 74.9 s-1 for beta-D-glucose (pH 7.5, 70°C, cofactor: NAD+)
kcat/KM: 36.7 mM-1 s-1 for beta-D-glucose (pH 7.5, 70°C, cofactor: NADP+); 49.9 mM-1 s-1 for beta-D-glucose (pH 7.5, 70°C, cofactor: NAD+); 85.1 mM-1 s-1 for D-galactose (pH 7.5, 70°C, cofactor: NADP+); 107 mM-1 s-1 for D-galactose (pH 7.5, 70°C, cofactor: NAD+)
Subunits: tetramer (4 * 41000, SDS-PAGE); tetramer (4 * 40849, calculated from sequence)
Molecular weight: 40849 Da (4 * 40849, calculated from sequence); 41000 Da (4 * 41000, SDS-PAGE); 160000 Da (gel filtration)
pH optimum: 7.5 (assay at)
Temperature optimum: 70 °C (assay at)
Cloning: expression in Escherichia coli
Purification: enzyme from Sulfolobus solfataricus cell extract and recombinant enzyme expressed in Escherichia coli
Names used: glucose dehydrogenase

Theodossis, A.; Milburn, C.C.; Heyer, N.I.; Lamble, H.J.; Hough, D.W.; Danson, M.J.; Taylor, G.L. Preliminary crystallographic studies of glucose dehydrogenase from the promiscuous Entner-Doudoroff pathway in the hyperthermophilic archaeon Sulfolobus solfataricus (2005), Acta Crystallogr. Sect. F, F61, 112-115.
Organisms: Saccharolobus solfataricus
Protein: gdh (O93715)
Crystal structure: the best crystals to date diffract to 1.8 A on a synchrotron source, have orthorhombic symmetry and belong to space group P2(1)2(1)2
Cloning: expression in Escherichia coli JM109
Names used: SsGDH

Milburn, C.C.; Lamble, H.J.; Theodossis, A.; Bull, S.D.; Hough, D.W.; Danson, M.J.; Taylor, G.L. The structural basis of substrate promiscuity in glucose dehydrogenase from the hyperthermophilic archaeon Sulfolobus solfataricus (2006), J. Biol. Chem., 281, 14796-14804.
Organisms: Saccharolobus solfataricus
Protein: gdh (O93715)
Substrates and products: beta-D-glucose + NAD+ + H2O => D-gluconate + NADH + 2 H+; beta-D-glucose + NADP+ + H2O => D-gluconate + NADPH + 2 H+; D-galactose + NAD+ + H2O -> ?; D-galactose + NADP+ + H2O -> D-galactonate + NADPH + 2 H+; D-xylose + NAD+ + H2O -> ?; D-xylose + NADP+ + H2O -> ?
KM: 0.18 mM for D-xylose (pH 7.5, 70°C, cosubstrate: NADP+, wild-type enzyme); 0.25 mM for D-xylose (pH 7.5, 70°C, cosubstrate: NAD+, wild-type enzyme); 0.44 mM for D-galactose (pH 7.5, 70°C, cosubstrate: NADP+, wild-type enzyme); 0.57 mM for D-galactose (pH 7.5, 70°C, cosubstrate: NAD+, wild-type enzyme); 1.3 mM for beta-D-glucose (pH 7.5, 70°C, cosubstrate: NADP+, wild-type enzyme); 1.5 mM for beta-D-glucose (pH 7.5, 70°C, cosubstrate: NAD+, wild-type enzyme); 20.4 mM for D-xylose (pH 7.5, 70°C, cosubstrate: NADP+, mutant enzyme T41A); 24.8 mM for beta-D-glucose (pH 7.5, 70°C, cosubstrate: NAD+, mutant enzyme T41A); 29.2 mM for D-xylose (pH 7.5, 70°C, cosubstrate: NAD+, mutant enzyme T41A); 33.3 mM for beta-D-glucose (pH 7.5, 70°C, cosubstrate: NADP+, mutant enzyme T41A); 59 mM for beta-D-glucose (pH 7.5, 70°C, cosubstrate: NADP+, mutant enzyme T41V); 65.8 mM for D-xylose (pH 7.5, 70°C, cosubstrate: NADP+, mutant enzyme T41V); 72.5 mM for beta-D-glucose (pH 7.5, 70°C, cosubstrate: NAD+, mutant enzyme T41V); 76.3 mM for D-xylose (pH 7.5, 70°C, cosubstrate: NAD+, mutant enzyme T41V); 109 mM for D-galactose (pH 7.5, 70°C, cosubstrate: NADP+, mutant enzyme T41A); 118 mM for D-galactose (pH 7.5, 70°C, cosubstrate: NAD+, mutant enzyme T41A); 175 mM for D-galactose (pH 7.5, 70°C, cosubstrate: NADP+, mutant enzyme T41V); 204 mM for D-galactose (pH 7.5, 70°C, cosubstrate: NAD+, mutant enzyme T41V)
kcat: 4 s-1 for beta-D-glucose (pH 7.5, 70°C, cosubstrate: NADP+, mutant enzyme T41V); 6 s-1 for beta-D-glucose (pH 7.5, 70°C, cosubstrate: NAD+, mutant enzyme T41V); 7 s-1 for D-galactose (pH 7.5, 70°C, cosubstrate: NADP+, mutant enzyme T41V); 7 s-1 for D-xylose (pH 7.5, 70°C, cosubstrate: NADP+, mutant enzyme T41V); 8 s-1 for D-galactose (pH 7.5, 70°C, cosubstrate: NAD+, mutant enzyme T41V); 12 s-1 for D-xylose (pH 7.5, 70°C, cosubstrate: NAD+, mutant enzyme T41V); 14 s-1 for beta-D-glucose (pH 7.5, 70°C, cosubstrate: NADP+, mutant enzyme T41A); 22 s-1 for D-galactose (pH 7.5, 70°C, cosubstrate: NADP+, mutant enzyme T41A); 22 s-1 for D-xylose (pH 7.5, 70°C, cosubstrate: NADP+, mutant enzyme T41A); 37 s-1 for D-galactose (pH 7.5, 70°C, cosubstrate: NADP+, wild-type enzyme); 39 s-1 for beta-D-glucose (pH 7.5, 70°C, cosubstrate: NAD+, mutant enzyme T41A); 44 s-1 for D-xylose (pH 7.5, 70°C, cosubstrate: NADP+, wild-type enzyme); 48 s-1 for beta-D-glucose (pH 7.5, 70°C, cosubstrate: NADP+, wild-type enzyme); 56 s-1 for D-galactose (pH 7.5, 70°C, cosubstrate: NAD+, mutant enzyme T41A); 61 s-1 for D-galactose (pH 7.5, 70°C, cosubstrate: NAD+, wild-type enzyme); 61 s-1 for D-xylose (pH 7.5, 70°C, cosubstrate: NAD+, wild-type enzyme); 75 s-1 for beta-D-glucose (pH 7.5, 70°C, cosubstrate: NAD+, wild-type enzyme); 81 s-1 for D-xylose (pH 7.5, 70°C, cosubstrate: NAD+, mutant enzyme T41A)
kcat/KM: 0.04 mM-1 s-1 for D-galactose (pH 7.5, 70°C, cosubstrate: NAD+, mutant enzyme T41V); 0.04 mM-1 s-1 for D-galactose (pH 7.5, 70°C, cosubstrate: NADP+, mutant enzyme T41V); 0.07 mM-1 s-1 for beta-D-glucose (pH 7.5, 70°C, cosubstrate: NADP+, mutant enzyme T41V); 0.09 mM-1 s-1 for beta-D-glucose (pH 7.5, 70°C, cosubstrate: NAD+, mutant enzyme T41V); 0.11 mM-1 s-1 for D-xylose (pH 7.5, 70°C, cosubstrate: NADP+, mutant enzyme T41V); 0.15 mM-1 s-1 for D-xylose (pH 7.5, 70°C, cosubstrate: NAD+, mutant enzyme T41V); 0.2 mM-1 s-1 for D-galactose (pH 7.5, 70°C, cosubstrate: NADP+, mutant enzyme T41A); 0.4 mM-1 s-1 for beta-D-glucose (pH 7.5, 70°C, cosubstrate: NADP+, mutant enzyme T41A); 0.5 mM-1 s-1 for D-galactose (pH 7.5, 70°C, cosubstrate: NAD+, mutant enzyme T41A); 1.1 mM-1 s-1 for D-xylose (pH 7.5, 70°C, cosubstrate: NADP+, mutant enzyme T41A); 1.6 mM-1 s-1 for beta-D-glucose (pH 7.5, 70°C, cosubstrate: NAD+, mutant enzyme T41A); 2.8 mM-1 s-1 for D-xylose (pH 7.5, 70°C, cosubstrate: NAD+, mutant enzyme T41A); 37 mM-1 s-1 for beta-D-glucose (pH 7.5, 70°C, cosubstrate: NADP+, wild-type enzyme); 50 mM-1 s-1 for beta-D-glucose (pH 7.5, 70°C, cosubstrate: NAD+, wild-type enzyme); 85 mM-1 s-1 for D-galactose (pH 7.5, 70°C, cosubstrate: NADP+, wild-type enzyme); 108 mM-1 s-1 for D-galactose (pH 7.5, 70°C, cosubstrate: NAD+, wild-type enzyme); 245 mM-1 s-1 for D-xylose (pH 7.5, 70°C, cosubstrate: NAD+, wild-type enzyme); 246 mM-1 s-1 for D-xylose (pH 7.5, 70°C, cosubstrate: NADP+, wild-type enzyme)
Variants: T41A (kcat/Km value of the mutant enzyme for beta-D-glucose (with NAD+) is about 30fold lower compared to wild-type enzyme, kcat/Km value of the mutant enzyme for beta-D-flucose (with NADP+) is about 90fold lower compared to wild-type enzyme); T41V (kcat/Km value of the mutant enzyme for beta-D-glucose (with NAD+) is about 555fold lower compared to wild-type enzyme, kcat/Km value of the mutant enzyme for beta-D-flucose (with NADP+) is about 530fold lower compared to wild-type enzyme)
pH optimum: 7.5 (assay at)
Temperature optimum: 70 °C (assay at)
Crystal structure: hanging drop, vapor-diffusion method, crystal structure of the apo form of glucose dehydrogenase to a resolution of 1.8 A and a complex with its required cofactor, NADP+, to a resolution of 2.3 A. Complexes of the enzyme with D-glucose and D-xylose are presented to resolutions of 1.6 and 1.5 A. A T41A mutation is engineered to enable the trapping of substrate in the crystal

Nunn, C.E.; Johnsen, U.; Schoenheit, P.; Fuhrer, T.; Sauer, U.; Hough, D.W.; Danson, M.J. Metabolism of pentose sugars in the hyperthermophilic archaea Sulfolobus solfataricus and Sulfolobus acidocaldarius (2010), J. Biol. Chem., 285, 33701-33709.
Organisms: Saccharolobus solfataricus, Saccharolobus solfataricus P2
Protein: gdh (O93715) [Saccharolobus solfataricus, Saccharolobus solfataricus P2]
Substrates and products: D-xylose + NADP+ + H2O -> ? [Saccharolobus solfataricus, Saccharolobus solfataricus P2]; L-arabinose + NADP+ + H2O -> ? [Saccharolobus solfataricus, Saccharolobus solfataricus P2]
Cofactors: NADP+ [Saccharolobus solfataricus]
KM: 0.18 mM for D-xylose (pH 8.0, 70°C, recombinant enzyme) [Saccharolobus solfataricus]; 0.18 mM for D-xylose (pH 8.0, 70°C, native enzyme from xylose-grown cell extract) [Saccharolobus solfataricus]; 0.47 mM for L-arabinose (pH 8.0, 70°C, native enzyme from xylose-grown cell extract) [Saccharolobus solfataricus]; 0.5 mM for L-arabinose (pH 8.0, 70°C, recombinant enzyme) [Saccharolobus solfataricus]
Source tissue: culture condition:xylose-grown cell [Saccharolobus solfataricus]
pH optimum: 8 (assay at) [Saccharolobus solfataricus]
Temperature optimum: 70 °C (assay at) [Saccharolobus solfataricus]

Theodossis, A.; Milburn, C.C.; Heyer, N.I.; Lamble, H.J.; Hough, D.W.; Danson, M.J.; Taylor, G.L. Preliminary crystallographic studies of glucose dehydrogenase from the promiscuous Entner-Doudoroff pathway in the hyperthermophilic archaeon Sulfolobus solfataricus (2005), Acta Crystallogr. Sect. F, 61, 112-115.
Organisms: Saccharolobus solfataricus
Protein: gdh (O93715)
Crystal structure: the best crystals to date diffract to 1.8 A on a synchrotron source, have orthorhombic symmetry and belong to space group P2(1)2(1)2
Cloning: expression in Escherichia coli JM109
Names used: SsGDH

Haferkamp, P.; Kutschki, S.; Treichel, J.; Hemeda, H.; Sewczyk, K.; Hoffmann, D.; Zaparty, M.; Siebers, B. An additional glucose dehydrogenase from Sulfolobus solfataricus: fine-tuning of sugar degradation? (2011), Biochem. Soc. Trans., 39, 77-81.
Organisms: Saccharolobus solfataricus
Protein: gdh1 (Q7LYI9)
Natural substrates and products: the enzyme iss involved in aldose catabolism via the branched variant of the EntnerDoudoroff pathway
Substrates and products: beta-D-glucose + NAD+ + H2O => D-gluconate + NADH + 2 H+; beta-D-glucose + NADP+ + H2O => D-gluconate + NADPH + 2 H+; D-galactose + NAD+ + H2O -> D-galactonate + NADH + 2 H+; D-galactose + NADP+ + H2O -> D-galactonate + NADPH + 2 H+; D-xylose + NAD+ + H2O -> ?; D-xylose + NADP+ + H2O -> ?; L-arabinose + NADP+ + H2O -> ? (no activity with NAD+)
Cofactors: NAD+; NADP+
KM: 0.18 mM for D-xylose (pH 6.5, 70°C, cosubstrate: NADP+); 0.25 mM for D-xylose (pH 6.5, 70°C, cosubstrate: NAD+); 0.44 mM for D-galactose (pH 6.5, 70°C, cosubstrate: NADP+); 0.5 mM for L-arabinose (pH 6.5, 70°C, cosubstrate: NAD+); 0.57 mM for D-galactose (pH 6.5, 70°C, cosubstrate: NAD+); 1.3 mM for beta-D-glucose (pH 6.5, 70°C, cosubstrate: NADP+); 1.5 mM for beta-D-glucose (pH 6.5, 70°C, cosubstrate: NAD+)
kcat: 37 s-1 for D-galactose (pH 6.5, 70°C, cosubstrate: NADP+); 41 s-1 for L-arabinose (pH 6.5, 70°C, cosubstrate: NAD+); 47 s-1 for D-xylose (pH 6.5, 70°C, cosubstrate: NADP+); 47.7 s-1 for beta-D-glucose (pH 6.5, 70°C, cosubstrate: NADP+); 61 s-1 for D-galactose (pH 6.5, 70°C, cosubstrate: NAD+); 61 s-1 for D-xylose (pH 6.5, 70°C, cosubstrate: NAD+); 74.9 s-1 for beta-D-glucose (pH 6.5, 70°C, cosubstrate: NAD+)
kcat/KM: 36.7 mM-1 s-1 for beta-D-glucose (pH 6.5, 70°C, cosubstrate: NADP+); 49.9 mM-1 s-1 for beta-D-glucose (pH 6.5, 70°C, cosubstrate: NAD+); 82 mM-1 s-1 for L-arabinose (pH 6.5, 70°C, cosubstrate: NAD+); 85 mM-1 s-1 for D-galactose (pH 6.5, 70°C, cosubstrate: NADP+); 108 mM-1 s-1 for D-galactose (pH 6.5, 70°C, cosubstrate: NAD+); 245 mM-1 s-1 for D-xylose (pH 6.5, 70°C, cosubstrate: NAD+); 261 mM-1 s-1 for D-xylose (pH 6.5, 70°C, cosubstrate: NADP+)
Function: physiological function (in glucose catabolism via the branched EntnerDoudoroff pathway the enzyme might acquire important function at higher D-glucose concentrations and in the presence of NAD+. It seems to have additional functions in the catabolism of D-galactose via the same pathway as well as in degradation pathways of D-xylose and L-arabinose)
pH optimum: 6.5 (assay at)
Temperature optimum: 70 °C (assay at)
Names used: gdh-1; SSO3003

Bright, J.R.; Byrom, D.; Danson, M.J.; Hough, D.W.; Towner, P. Cloning, sequencing and expression of the gene encoding glucose dehydrogenase from the thermophilic archaeon Thermoplasma acidophilum (1993), Eur. J. Biochem., 211, 549-554.
Organisms: Thermoplasma acidophilum
Protein: gdh (P13203)
Substrates and products: beta-D-glucose + NADP+ + H2O -> D-gluconate + NADPH + 2 H+
KM: 0.29 mM for NADP+ (pH 8.0, 55°C); 9.4 mM for beta-D-glucose (pH 8.0, 55°C)
Specific activity: 458 µmol/min/mg (pH 8.0, 55°C)
Subunits: tetramer (4 * 39400, SDS-PAGE)
Molecular weight: 39400 Da (4 * 39400, SDS-PAGE)
pH optimum: 8 (assay at)
Temperature optimum: 55 °C (assay at)
Cloning: expression in Escherichi coli